Thermodynamics of the reactions of L-erythro-3,5-diaminohexanoate dehydrogenase (EC 1.4.1.11), NIST TECRDB

L-erythro-3,5-diaminohexanoate(aq) + NAD(aq) + H2O(l) = (S)-5-amino-3-oxohexanoate(aq) + NADH(aq) + ammonia(aq)
  Baker J.J.; Jeng I.; Barker H.A.; J. Biol. Chem.; 247 7724 (1972). Method: radioactivity and spectrophotometry. Buffer: phosphate (0.088 mol dm-3).
  - K' 0.0038, T 299.15 K, pH 6.93, rating A
  - K' 0.0053, T 299.15 K, pH 7.37, rating A
  - K' 5E-05, T 299.15 K, pH 7.37, rating A
  - K' 0.0062, T 299.15 K, pH 7.37, rating A
  - K' 0.0041, T 299.15 K, pH 6.97, rating A
  - K' 0.004, T 299.15 K, pH 7, rating A
  - K' 8.3E-05, T 299.15 K, pH 7.37, rating A